MNXR166201: protopanaxadiol 6-hydroxylase

Reaction: reduced [NADPH--hemoprotein reductase] (MNXM1090405) + (20S)-protopanaxadiol (MNXM727267) + O2 (MNXM735438) = oxidized [NADPH--hemoprotein reductase] (MNXM1090406) + (20S)-protopanaxatriol (MNXM145876) + H2O (WATER)
Not balanced or not checked.
Compounds:
- reduced [NADPH--hemoprotein reductase] (MNXM1090405; rheaG:11964)
- (20S)-protopanaxadiol (MNXM727267; chebi:75950), C30H52O3, charge 0, SMILES CC(C)=CCC[C@](C)(O)[C@H]1CC[C@]2(C)[C@@H]1[C@H](O)C[C@@H]1[C@@]3(C)CC[C@H](O)C(C)(C)[C@@H]3CC[C@]12C
- O2 (MNXM735438; chebi:15379), O2, charge 0, SMILES O=O
- oxidized [NADPH--hemoprotein reductase] (MNXM1090406; rheaG:11965)
- (20S)-protopanaxatriol (MNXM145876; chebi:75951), C30H52O4, charge 0, SMILES CC(C)=CCC[C@](C)(O)[C@H]1CC[C@]2(C)[C@@H]1[C@H](O)C[C@@H]1[C@@]3(C)CC[C@H](O)C(C)(C)[C@@H]3[C@@H](O)C[C@]12C
- H2O (WATER; mnx:WATER), H2O, charge 0, SMILES [H]O[H]
EC numbers: 1.14.14.121 (protopanaxadiol 6-hydroxylase)

The same reaction in each source database:
- Rhea 22272: (20S)-protopanaxadiol + reduced [NADPH--hemoprotein reductase] + O2 = (20S)-protopanaxatriol + oxidized [NADPH--hemoprotein reductase] + H2O + H(+)
